Module: Ditryptophenaline biosynthesis, tryptophan + phenylalanine => ditryptophenaline
KEGG module M00891
Class: Pathway modules > Biosynthesis of other secondary metabolites > Biosynthesis of other fungal compounds

[Reaction steps]
1. L-Tryptophan + L-Phenylalanine => Cyclo(L-Trp-L-Phe). L-Tryptophan + L-Phenylalanine <=> Cyclo(L-Trp-L-Phe) (R12413, EC 6.3.2.-); catalysed by ditryptophenaline biosynthesis nonribosomal peptide synthase (DTPA, K23646).
2. Cyclo(L-Trp-L-Phe) => N-Methyl-cyclo(L-Trp-L-Phe). Cyclo(L-Trp-L-Phe) + S-Adenosyl-L-methionine <=> N-Methyl-cyclo(L-Trp-L-Phe) + S-Adenosyl-L-homocysteine (R12414, EC 2.1.1.-); catalysed by ditryptophenaline biosynthesis N-methyltransferase (DTPB, K23647).
3. N-Methyl-cyclo(L-Trp-L-Phe) => (-)-Ditryptophenaline. 2 N-Methyl-cyclo(L-Trp-L-Phe) <=> (-)-Ditryptophenaline (R12415, EC 1.-.-.-); catalysed by ditryptophenaline biosynthesis cytochrome P450 monooxygenase (DTPC, K21477).

[Required orthologs, block by block]
1. ditryptophenaline biosynthesis nonribosomal peptide synthase (DTPA, K23646)
2. ditryptophenaline biosynthesis N-methyltransferase (DTPB, K23647)
3. ditryptophenaline biosynthesis cytochrome P450 monooxygenase (DTPC, K21477)

[Logical definition]
K23646 K23647 K21477

[Organisms with the complete set]
1 genomes: Fungi 1
Including Aspergillus flavus

[Pathways]
Biosynthesis of various other secondary metabolites (map00997)
Metabolic pathways (map01100)
Biosynthesis of secondary metabolites (map01110)

[References]
Saruwatari T et al. Cytochrome P450 as dimerization catalyst in diketopiperazine alkaloid biosynthesis. Chembiochem 15:656-9 (2014) doi:10.1002/cbic.201300751
